Maf, Mafb, Blimp1, HNf4a, Hnf4g mouse PMID:36504079
Organism: Mus musculus
Type: Gene Ontology causal activity model
Gene products: Hnf4a, Hnf4g, Maf, Mafb, Prdm1

Activities:
1. activity of Hnf4a [PMID 36504079]
   is causally upstream of or within gene expression [PMID 36504079]
2. activity of Hnf4g [PMID 36504079]
   is causally upstream of or within gene expression [PMID 36504079]
3. activity of Maf [PMID 36504079]
   is causally upstream of or within in utero embryonic development [PMID 36504079]
4. activity of Mafb [PMID 36504079]
   is causally upstream of or within in utero embryonic development [PMID 36504079]
5. activity of Maf [PMID 36504079]
   is causally upstream of or within response to nutrient [PMID 36504079]
6. activity of Mafb [PMID 36504079]
   is causally upstream of or within response to nutrient [PMID 36504079]
7. activity of Maf [PMID 36504079]
   is causally upstream of or within gene expression [PMID 36504079]
8. activity of Mafb [PMID 36504079]
   is causally upstream of or within gene expression [PMID 36504079]
9. activity of Prdm1 [PMID 36504079]
   is causally upstream of or within gene expression [PMID 36504079]